# UDP-N-acetylmuramoyl-L-alanyl-D-glutamyl-meso-2,6-diaminoheptanedioate:D-alanyl-D-alanine ligase (ADP-forming)
KEGG reaction R04617

Equation:
ATP + UDP-N-acetylmuramoyl-L-alanyl-gamma-D-glutamyl-meso-2,6-diaminopimelate + D-Alanyl-D-alanine <=> ADP + Orthophosphate + UDP-N-acetylmuramoyl-L-alanyl-D-glutamyl-6-carboxy-L-lysyl-D-alanyl-D-alanine

Compounds:
* ATP (C00002, C10H16N5O13P3)
* ADP (C00008, C10H15N5O10P2)
* Orthophosphate (C00009, H3PO4)
* D-Alanyl-D-alanine (C00993, C6H12N2O3)
* UDP-N-acetylmuramoyl-L-alanyl-gamma-D-glutamyl-meso-2,6-diaminopimelate (C04877, C35H55N7O26P2)
* UDP-N-acetylmuramoyl-L-alanyl-D-glutamyl-6-carboxy-L-lysyl-D-alanyl-D-alanine (C04882, C41H65N9O28P2)

Substrate-product pairs:
* ATP / ADP (RC00002)
* D-Alanyl-D-alanine / UDP-N-acetylmuramoyl-L-alanyl-D-glutamyl-6-carboxy-L-lysyl-D-alanyl-D-alanine (RC00064)
* UDP-N-acetylmuramoyl-L-alanyl-gamma-D-glutamyl-meso-2,6-diaminopimelate / UDP-N-acetylmuramoyl-L-alanyl-D-glutamyl-6-carboxy-L-lysyl-D-alanyl-D-alanine (RC00141)

Pathways:
* Lysine biosynthesis (map00300)
* Peptidoglycan biosynthesis (map00550)
* Metabolic pathways (map01100)

Enzymes:
* UDP-N-acetylmuramoyl-tripeptide---D-alanyl-D-alanine ligase (EC 6.3.2.10)

Orthologs:
* Alr-MurF fusion protein (alr-murF, K01798)
* UDP-N-acetylmuramoyl-tripeptide--D-alanyl-D-alanine ligase (murF, K01929): E. coli murF
* MurE/MurF fusion protein (murEF, K15792)

Cross-references:
* RHEA: 28377
